# T-box(Asn) regulon

Organism: Clostridium kluyveri DSM 555
Source: RegPrecise 3
Regulator type: RNA regulatory element
Size: 2 genes in 2 operons
Method: comparative genomics reconstruction; positions are relative to the first gene's start codon

Regulated operons:
Operon asnS
  Element: ACTAAAAACTATGAT... at -295 (score 101.7)
  asnS (CKL_0118): Asparaginyl-tRNA synthetase (EC 6.1.1.22)
Operon asnB
  Element: GAAAAGCTATGATGG... at -428 (score 83.1)
  asnB (CKL_2310): Asparagine synthetase [glutamine-hydrolyzing] (EC 6.3.5.4)

Biological process: Amino acid metabolism
Effector: Asn-tRNA
Regulator family: RF00230
Regulog: T-box(Asn) - Clostridiaceae
